Target: AP3B1+AP3D1+AP3M1+AP3S1
Organism: Homo sapiens
Identifier: complex of O00203_O14617_Q92572_Q9Y2T2

Regulation collected from pathway and interaction resources:
1. RAB32 (Ras-related protein Rab-32) activates AP3B1+AP3D1+AP3M1+AP3S1 [SIGNOR; PMID 23247405]
2. RAB38 (Ras-related protein Rab-38) activates AP3B1+AP3D1+AP3M1+AP3S1 [SIGNOR; PMID 23247405]